Pathway: IMP biosynthesis via de novo pathway
Organism: Gluconacetobacter diazotrophicus (strain ATCC 49037 / DSM 5601 / CCUG 37298 / CIP 103539 / LMG 7603 / PAl5)

Class: Purine metabolism

Sub-pathway: 5-amino-1-(5-phospho-D-ribosyl)imidazole-4-carboxamide from 5-amino-1-(5-phospho-D-ribosyl)imidazole-4-carboxylate
Step 1 of 2: Phosphoribosylaminoimidazole-succinocarboxamide synthase, gene purC (GDI1956), UniProt A9HJF3, EC 6.3.2.6
  5-amino-1-(5-phospho-D-ribosyl)imidazole-4-carboxylate + L-aspartate + ATP = (2S)-2-[5-amino-1-(5-phospho-beta-D-ribosyl)imidazole-4-carboxamido]succinate + ADP + phosphate + 2 H(+) [RHEA:22628]
  Evidence for the pathway: by sequence model
